Pathway figure: Pathways in HNSCC cells involving growth factor receptors like TGFB causing cell migration and invasion leading to metastasis
Paper: Insights into metastatic roadmap of head and neck cancer squamous cell carcinoma based on clinical, histopathological and molecular profiles. Nicholas S. Mastronikolis, et al. Mol Biol Rep. 2024 Apr 29;51(1). PMC11058607, F2
Text mining of the figure suggests these Homo sapiens genes: TGFBR2, TGFBR1, MAP3K7, MKKS, MTOR

Caption: Pathways in HNSCC cells involving growth factor receptors like TGFβ causing cell migration and invasion leading to metastasis. MKKs consist enzymes that phosphorylate and activate MAPKs, serving as intermediaries in cellular signalling pathways. MAPKs are protein kinases that regulate gene expression and cellular processes in response to extracellular stimuli through phosphorylation of target proteins. MAP3K7 is a protein kinase that activates downstream MKKs in the MAPK signalling pathway, involved in diverse cellular processes such as immune responses and inflammation. Abbreviations: TGFβ, transforming growth factor beta; TGFBR, transforming growth factor beta receptor; RAS, rat sarcoma virus; RAF, rapidly accelerated fibrosarcoma; MEK, mitogen-activated protein kinase kinase; MKK, MAP kinase kinase; MAP, mitogen-activated protein kinase; MAP3K7, mitogen-activated protein kinase kinase kinase 7; NF-κΒ, nuclear factor kappa B; PI3K, phosphoinositide 3 kinase; AKT, protein kinase B; mTOR, mammalian target of rapamycin; EMT, epithelial-to-mesenchymal transition; TFs, transcription factors; MMP, matrix metalloproteinase; DNA, deoxyribonucleic acid. Created with BioRender.com
